PPH3 (SGD:S000002482)
Organism: Saccharomyces cerevisiae S288C
Type: Gene Ontology causal activity model

Annotated activities:
- PPH3 acts in meiotic recombination checkpoint signaling [PMID 20951350]
- PPH3 acts in negative regulation of mitotic DNA damage checkpoint [PMID 17517611]
- PPH3 acts in double-strand break repair via homologous recombination [PMID 21135129]
- PPH3 acts in positive regulation of double-strand break repair via nonhomologous end joining [PMID 24498054]
- PPH3 acts in negative regulation of glucose mediated signaling pathway [PMID 24277933]
- PPH3 acts in regulation of metabolic process [PMID 10940301]
- PPH3 has protein serine/threonine phosphatase activity [PMID 16299494]
Other statements:
- PPH3 (located in cytoplasm) [PMID 14562095]
- PPH3 (located in nuclear periphery) [PMID 25817432]
- PPH3 (located in nucleus) [PMID 14562095]
- PPH3 (part of protein phosphatase 4 complex) [PMID 17517611]